Tnrc6a (MGI:MGI:2385292)
GO-CAM causal activity model. Organism: Mus musculus.

Annotated activities:
- Tnrc6a has molecular adaptor activity [PMID 15494374]
- Tnrc6a acts causally upstream of or within maintenance of protein location in cell [PMID 15494374]
- Tnrc6a acts causally upstream of or within endoderm development (occurs in cellular_component; occurs in yolk sac endoderm) [PMID 28811219]
- Tnrc6a acts causally upstream of or within cellular response to starvation [PMID 15494374]
Other statements:
- Tnrc6a (located in P-body) [GO_REF:0000008]
- Tnrc6a (located in perinuclear region of cytoplasm) [PMID 15494374]